TMEM139 (Homo sapiens): relations recorded in Comparative Toxicogenomics Database
Gene-to-gene relations here were derived automatically, often by joining two papers through a shared chemical. They need not mean that one gene acts on the other.

TMEM139 has its expression controlled by NOG [PMID 27188386]; PPARA [PMID 19710929]; TGFB1 [PMID 30165855].
TMEM139 is affected by 17beta-estradiol [PMID 23019147, 30165855, 31614463]; 2,3,7,8-tetrachlorodibenzodioxine [PMID 20106945, 21632981]; CGP 52608 [PMID 28238834]; N(alpha)-methyl-L-tryptophan [PMID 31054353]; O-methyleugenol [PMID 32234424]; aristolochic acid A [PMID 33212167]; arsenite(3-) [PMID 23974009]; avobenzone [PMID 31016361]; benzo[a]pyrene [PMID 22228805, 22316170, 26238291, 27901495]; benzo[a]pyrene diol epoxide I [PMID 19150397]; bisphenol A [PMID 23019147]; caffeine [PMID 35688186]; copper(II) sulfate [PMID 19549813]; cyclosporin A [PMID 25562108, 27989131]; dorsomorphin [PMID 27188386]; entinostat [PMID 27188386]; genistein [PMID 23019147]; methylmercury chloride [PMID 28001369]; nickel atom [PMID 24768652, 25583101]; paracetamol [PMID 26690555]; pirinixic acid [PMID 19710929]; progesterone [PMID 21540246]; propanal [PMID 26079696]; quercetin [PMID 21632981]; sodium arsenite [PMID 28595984, 29301061, 34032870, 37682722].
TMEM139 is affected by sunitinib [PMID 31533062]; trichostatin A [PMID 24935251]; valproic acid [PMID 17292431, 23179753, 24383497, 25979313, 26272509, 27188386 and 2 more].
TMEM139 is in a complex with RORA.